Pathway figure: TGFB intracellular pathways
Paper: Role of Growth Factors in the Pathogenesis of Systemic-Sclerosis-Associated Fibrosis. Fabian A. Mendoza, et al. Int J Mol Sci. 2025 Oct;26(19). PMC12525005, F2
Possible Homo sapiens genes, matched automatically to the figure's text: LAP, LRG1, SMAD2, SMAD3, SRC, GRB2, TRAF6

Caption: TGF-β intracellular pathways. Following release of TGF-β from its large latent complex, TGF-β links with its receptor, causing heterodimerization and activation of two main different pathways: (1) The canonical pathway is that in which the heterodimeric TGF-β receptor phosphorylates Smad2 and Smad3, which will form a complex with Smad4, allowing for nuclear translocation and inducing transcription of ECM molecules and other myofibroblast-activating molecules. (2) The non-canonical pathway is that in which the activated TGF-β receptor induces phosphorylation of tyrosine residues that are able of recruiting Grb2/Sos to activate Erk through Ras, Raf, and MAPK cascades. Intranuclearly, Erk regulates target gene transcription in conjunction with Smads, resulting in increased ECM production. Another very relevant non-canonical pathway is activated by the TGF-β receptor phosphorylation of Src and stimulates a fibrotic response mediated by C-Abl/Smad pathways
